Phytoene (cpd03205) in ModelSEED biochemistry

formula C40H64, charge 0, mass 544.0; SMILES CC(C)=CCC/C(C)=C/CC/C(C)=C/CC/C(C)=C/C=C/C=C(\C)CC/C=C(\C)CC/C=C(\C)CCC=C(C)C; InChIKey YVLPJIGOMTXXLP-KEKOKYSKSA-N

Synonyms: (6E,10E,14E,16E,18E,22E,26E)-2,6,10,14,19,23,27,31-octamethyldotriaconta-2,6,10,14,16,18,22,26,30-nonaene; 7,7',8,8',11,11',12,12'-octahydro-psi,psi-caro; 7,7',8,8',11,11',12,12'-octahydro-psi,psi-carotene; 7,8,11,12,7',8',11',12'-octahydro-psi,psi-carotene; all-trans-phytoene; all-trans-Phytoene

KEGG C05413; MetaCyc PHYTOENE; ChEBI 8191

Formed in:
- Prephytoene diphosphate <=> PPi + Phytoene (rxn05031, EC 2.5.1.32)
- Phytofluene + H2 => Phytoene (rxn06784, EC 1.14.99.-)
- 2 Geranylgeranyl diphosphate => 2 PPi + Phytoene (rxn28800, EC 2.5.1.32)
Consumed in:
- Phytoene => Geranylgeranyl diphosphate (rxn07706, EC 2.5.1.-, 2.5.1.32)
- Phytoene + A <=> Phytofluene + AH2 (rxn11619, EC 1.3.5.5)
- O2 + Phytoene + Donor-H2 <=> 2 H2O + Phytofluene + Acceptor (rxn28384, EC 1.14.99.-)
- Phytoene <=> 4 H+ + 99-DI-CIS-ZETA-CAROTENE (rxn28806)
- Phytoene <=> 4 H+ + 9,9'-Di-cis-zeta-carotene (rxn31005)
- 2 H+ + Phytoene => 2 Geranylgeranyl diphosphate (rxn31537)
- Phytoene + oxidized plastoquinone <=> 2 H+ + Phytofluene + reduced plastoquinone (rxn34650)